Protein–protein interaction network of GFAP, S-100B, and UCH-L1, generated using the STRING database, illustrates the functional relationships among these proteins in the context of traumatic brain injury (TBI)
Integration of proteomics and bioinformatics in traumatic brain injury biomarker discovery. Mohamed M. Mohamed, et al. BioTechnologia (Pozn). 2025;106(2). PMC12281496, F6

Protein–protein interaction network of GFAP, S-100B, and UCH-L1, generated using the STRING database, illustrates the functional relationships among these proteins in the context of traumatic brain injury (TBI). Nodes represent proteins, while edges represent interaction confidence scores, with thicker lines indicating higher confidence. GFAP and S-100B exhibit the strongest interaction (combined score: 0.925), supported by coexpression and experimental evidence, while S-100B and UCH-L1 show moderate interaction (combined score: 0.699). GFAP and UCH-L1 are linked with a lower confidence score (0.590), primarily supported by text mining. The network highlights the involvement of these proteins in TBI-related pathways, including neuroinflammation and ubiquitination. Pathway annotations are color-coded for clarity

Text mining of the figure suggests these Homo sapiens genes: S100B, UCHL1, GFAP
